Type: small molecule
Organism: Homo sapiens

Curated causal relations that act on it:
ADSL (Adenylosuccinate lyase) up-regulates the quantity of [this small molecule] by chemical modification.
  Evidence (PMID 22812634; Homo sapiens): ADSL carries out two non-sequential steps of de novo AMP synthesis, the conversion of succinylaminoimidazolecarboxamide ribonucleotide (SAICAR) and succinyladenosine monophosphate (SAMP) into aminoimidazolecarboxamide ribotide (AICAR) and adenosine monophosphate (AMP), respectively, with the concomitant release of fumarate in each case

SAICAR(4-) (small molecule) up-regulates the quantity of [this small molecule] as its precursor.
  Evidence (PMID 22812634; Homo sapiens): ADSL carries out two non-sequential steps of de novo AMP synthesis, the conversion of succinylaminoimidazolecarboxamide ribonucleotide (SAICAR) and succinyladenosine monophosphate (SAMP) into aminoimidazolecarboxamide ribotide (AICAR) and adenosine monophosphate (AMP), respectively, with the concomitant release of fumarate in each case

Regulated entity: 5-amino-1-(5-phospho-D-ribosyl)imidazole-4-carboxamide(2-)
Identifier: CHEBI:58475